OptFlux repository model iAK692: Ni2+ exchange
Organism: an organism that the file does not name
2 reactions.

1. Nickel transport via diffusion (extracellular to periplasm) (NI2tex)
   Ni2+ [cytosol] <=> Ni2 [extra_organism]

Boundary reactions, extra_organism, both ways: Ni2.